U 75302
organism not stated, Comparative Toxicogenomics Database, MeSH C062137

Interactions in context:
- U 75302 binds to and results in decreased activity of LTB4R protein (PMID 16313356)
- U 75302 binds to and results in decreased activity of LTB4R1 protein (PMID 19837106)
